GDF5
Organism: Homo sapiens
Protein name: Growth/differentiation factor 5

Receptors in cell-cell communication lists:
1. BMPR1B (Bone morphogenetic protein receptor type-1B): listed by Baccin 2019 (via LIANA), CellCall (via LIANA), CellTalkDB, ConnectomeDB2025, EMBRACE (via LIANA), HPMR (via LIANA), LRdb, NicheNet v1, NicheNet v2, OmniPath ligrecextra, Qiao 2014, Ramilowski 2015, connectomeDB2020, iTALK; secreted ligand; literature supported; stimulation; PMID 11282024, 8702914, 15569154, 19735544, 19956691, 15890363, 19229295, 16127465, 9525338
2. ROR2 (Tyrosine-protein kinase transmembrane receptor ROR2): listed by Baccin 2019 (via LIANA), CellTalkDB, Cellinker (via LIANA), ConnectomeDB2025, EMBRACE (via LIANA), HPMR (via LIANA), LIANA consensus, LRdb, NicheNet v1, NicheNet v2, OmniPath ligrecextra, Ramilowski 2015, connectomeDB2020, iTALK; secreted ligand; inferred from the human pair; literature supported; stimulation; PMID 26198319, 32196115, 15569154
3. BMPR1A (Bone morphogenetic protein receptor type-1A): listed by Baccin 2019 (via LIANA), CellCall (via LIANA), CellTalkDB, ConnectomeDB2025, EMBRACE (via LIANA), LRdb, NicheNet v1, NicheNet v2, OmniPath ligrecextra, Qiao 2014, Ramilowski 2015, connectomeDB2020, iTALK; secreted ligand; literature supported; stimulation; PMID 11282024, 9525338, 19956691, 19229295, 21543859, 16127465, 26385096
4. BMPR2 (Bone morphogenetic protein receptor type-2): listed by Baccin 2019 (via LIANA), CellCall (via LIANA), CellTalkDB, ConnectomeDB2025, EMBRACE (via LIANA), LRdb, NicheNet v1, NicheNet v2, OmniPath ligrecextra, Qiao 2014, Ramilowski 2015, connectomeDB2020, iTALK; secreted ligand; literature supported; stimulation; PMID 8702914, 9525338, 18342887, 19229295, 23180781, 16446785, 23331499
5. ACVR1 (Activin receptor type-1): listed by Baccin 2019 (via LIANA), CellTalkDB, EMBRACE (via LIANA), LIANA consensus, LRdb, NicheNet v1, NicheNet v2, OmniPath ligrecextra, Qiao 2014, Ramilowski 2015, connectomeDB2020, iTALK; secreted ligand; literature supported; predicted; PMID 8702914
6. ACVR2A (Activin receptor type-2A): listed by Baccin 2019 (via LIANA), CellTalkDB, ConnectomeDB2025, EMBRACE (via LIANA), LRdb, NicheNet v1, NicheNet v2, OmniPath ligrecextra, Qiao 2014, Ramilowski 2015, connectomeDB2020, iTALK; secreted ligand; literature supported; predicted; stimulation; PMID 8702914
7. ACVR2B (Activin receptor type-2B): listed by Baccin 2019 (via LIANA), CellTalkDB, ConnectomeDB2025, EMBRACE (via LIANA), LRdb, NicheNet v1, NicheNet v2, OmniPath ligrecextra, Qiao 2014, Ramilowski 2015, connectomeDB2020, iTALK; secreted ligand; literature supported; predicted; stimulation; PMID 8702914, 19735544, 16446785, 23331499
8. BMPR1B+BMPR2: listed by CellChatDB (via LIANA), CellChatDB v2, CellPhoneDB (via LIANA), CellPhoneDB v5, Cellinker (via LIANA), ICELLNET (via LIANA), ICELLNET v2, LIANA consensus, OmniPath ligrecextra; BMP signalling; secreted signaling; KEGG: hsa04350; Signaling by Growth differentiation factor; ligand-receptor; Cytokine: TGF; stimulation; PMID 26893264, 22710174, 27481709, 15569154, 27252362, 11282024, 8702914, 9525338
9. BMPR1A+BMPR2: listed by CellChatDB (via LIANA), CellChatDB v2, CellPhoneDB (via LIANA), Cellinker (via LIANA), ICELLNET (via LIANA), ICELLNET v2, LIANA consensus; BMP signalling; secreted signaling; KEGG: hsa04350; Cytokine: TGF; PMID 26893264, 27481709
10. ACVR2A+BMPR1A: listed by CellChatDB (via LIANA), CellPhoneDB (via LIANA), Cellinker (via LIANA), ICELLNET (via LIANA), LIANA consensus, OmniPath ligrecextra; stimulation; PMID 26893264, 22710174, 27481709
11. ACVR2A+BMPR1B: listed by CellChatDB (via LIANA), CellPhoneDB (via LIANA), Cellinker (via LIANA), ICELLNET (via LIANA), LIANA consensus, OmniPath ligrecextra; stimulation; PMID 27252362, 26893264, 27481709, 8702914
12. ACVR2B+BMPR1B: listed by CellChatDB (via LIANA), CellPhoneDB (via LIANA), Cellinker (via LIANA), ICELLNET (via LIANA), LIANA consensus, OmniPath ligrecextra; stimulation; PMID 27252362, 26893264, 27481709, 8702914
13. ACVR2B+BMPR1A: listed by CellChatDB (via LIANA), CellPhoneDB (via LIANA), ICELLNET (via LIANA), LIANA consensus, OmniPath ligrecextra; stimulation; PMID 26893264, 27481709
14. BMPR1A+ACVR2A: listed by CellChatDB v2, CellPhoneDB v5, ICELLNET v2; BMP signalling; secreted signaling; KEGG: hsa04350; Signaling by Growth differentiation factor; ligand-receptor; Cytokine: TGF; PMID 26893264, 22710174, 27481709
15. BMPR1A+ACVR2B: listed by CellChatDB v2, CellPhoneDB v5, ICELLNET v2; BMP signalling; secreted signaling; KEGG: hsa04350; Signaling by Growth differentiation factor; ligand-receptor; Cytokine: TGF; PMID 26893264, 22710174, 27481709
16. BMPR1B+ACVR2A: listed by CellChatDB v2, CellPhoneDB v5, ICELLNET v2; BMP signalling; secreted signaling; KEGG: hsa04350; Signaling by Growth differentiation factor; ligand-receptor; Cytokine: TGF; PMID 26893264, 22710174, 27481709
17. BMPR1B+ACVR2B: listed by CellChatDB v2, CellPhoneDB v5, ICELLNET v2; BMP signalling; secreted signaling; KEGG: hsa04350; Signaling by Growth differentiation factor; ligand-receptor; Cytokine: TGF; PMID 26893264, 22710174, 27481709